Pathway figure: Schematic overview about TCR-dependent signalling pathways
Paper: Novel inhibitors of the calcineurin/NFATc hub - alternatives to CsA and FK506?. Matthias Sieber, et al. Cell Commun Signal. 2009;7:25-25. PMC2774854, F1
Possible Homo sapiens genes, matched automatically to the figure's text: CD4, CD28, ORAI3, ORAI1, ORAI2, GRB2, LAT, FYN, LCK, STIM1, CDC42, IL2

Caption: Schematic overview about TCR-dependent signalling pathways. Engagement of TCRs and costimulatory CD28 receptors promote signalling cascades of kinases and adaptor proteins (yellow). They trigger pathways resulting in the activation of the transcription factors NFATc (red), NF-κB (green) and AP-1 (blue). These transcription factors cooperate with each other during the activation of several genes, e.g. IL-2. Of special interest for this review is the calcineurin-NFATc pathway: IP3, generated by PLCγ (orange) via cleavage of PIP2, binds to the IP3 receptor (IP3R) and causes the release of Ca2+ from the endoplasmatic reticulum (ER). This Ca2+ depletion is sensed by STIM1, which is directly coupled to the ORAI CRAC channels. Influx of extracellular Ca2+ into the cytosol activates calcineurin (CaN), leading to the dephosphorylation and nuclear translocation of NFATc. DAG: diacylglycerol; IP3: inositol-1,4,5-trisphosphate; PIP2: phosphatidylinositol-4,5-bisphosphate; PKCθ: protein kinase C theta; PLCγ: phospholipase C gamma.
